Lipopolysaccharide biosynthesis in Synechococcus sp. (strain ATCC 27144 / PCC 6301 / SAUG 1402/1) (Anacystis nidulans)

Class: Bacterial outer membrane biogenesis

Member: 2-dehydro-3-deoxyphosphooctonate aldolase, gene kdsA (syc1811_d), UniProt Q5N119, EC 2.5.1.55
  D-arabinose 5-phosphate + phosphoenolpyruvate + H2O = 3-deoxy-alpha-D-manno-2-octulosonate-8-phosphate + phosphate [RHEA:14053]
  Location: Cytoplasm
  Evidence for the pathway: by sequence model
Member: 3-deoxy-manno-octulosonate cytidylyltransferase, gene kdsB (syc1810_d), UniProt Q5N120, EC 2.7.7.38
  3-deoxy-alpha-D-manno-oct-2-ulosonate + CTP = CMP-3-deoxy-beta-D-manno-octulosonate + diphosphate [RHEA:23448]
  Location: Cytoplasm
  Function: Activates KDO (a required 8-carbon sugar) for incorporation into bacterial lipopolysaccharide in Gram-negative bacteria.
  Evidence for the pathway: by sequence model
